Temporary Regulatory Deviations and the Coronavirus Disease 2019 (COVID-19) PCR Labeling Update Study Indicate What Laboratory-Developed Test Regulation by the US Food and Drug Administration (FDA) Could Look Like
Temporary Regulatory Deviations and the Coronavirus Disease 2019 (COVID-19) PCR Labeling Update Study Indicate What Laboratory-Developed Test Regulation by the US Food and Drug Administration (FDA) Could Look Like. Hetal D. Marble, et al. J Mol Diagn. 2021 Oct;23(10):1207-1217. PMC8444018, F4

Conceptual diagnostic framework and test delivery maze. A: The diagnostic test, US Food and Drug Administration (FDA)–authorized in vitro diagnostic (IVD) assay or self-developed laboratory-developed test (LDT), lives in the clinical testing environment [Clinical Laboratory Improvement Amendments (CLIA) –certified laboratory] where personnel apply their skill, knowledge, and experience to perform diagnostic procedures. Competency (assessment): six specific assessment procedures are the minimal regulatory requirement for competency for all personnel performing laboratory testing [42 CFR 493.1451(b)(8), Legal Information Institute, https://www.law.cornell.edu/cfr/text/42/493.1451, last accessed July 6, 2021]. The team is depicted using exemplary professional degrees and years of experience after training of the least experienced team member serving in each role. Proficiency (testing): testing of unknown samples (eg, sent to a laboratory by a US Department of Health and Human Services (DHHS)–approved testing program) and submission of laboratory results to the administrator of the program. Proficiency testing is a legal requirement for each nonwaived test and CLIA certificate (42 CFR subchapter I). Proficiency testing is a tool to verify the accuracy and reliability of the entire testing process, including competency of the testing personnel. When an FDA-authorized IVD assay is implemented with a different (off-label) pre-analytic or postanalytic process, the entire diagnostic procedure requires establishing the performance (ie, validation), and the diagnostic test is considered an LDT. A laboratory typically has numerous diagnostic procedures (eg, using nasopharyngeal swab, anterior nasal swab, or saliva) that can be coupled to the same or different diagnostic tests (eg, LDT or IVD assay). The diagnostic procedures interface with a health care delivery system to form diagnostic services to establish and maintain best practices (including order entry and information about eligible sample types, service contracts, International Classification of Diseases, and Current Procedural Terminology coding processes, technical and professional billing, and payor operations). For any patient, the diagnostic quality relies on attributes of the diagnostic test, diagnostic procedure, and diagnostic service. B: To implement diagnostic tests (12 o'clock) for patient care (center court of the maze), laboratory directors must navigate through a maze of technical, professional, regulatory, and administrative hurdles. Depending on the diagnostic test and setting, the pathway will differ. The perimeter of the maze is formed by governing concepts, and the maze lists some of the relevant organizations. As depicted, the maze is solvable; however, when attempting to account for all relevant governing aspects of a specific diagnostic test, redundancy will be encountered. Redundancy can be regarded as an added benefit (eg, extra strength in case of failure) or as duplicative waste when not strictly necessary for functioning (eg, perceived as regulatory misalignment). AABB, American Association of Blood Banks; AAHHS, Accreditation Association for Hospital/Health Systems; A2LA, American Association for Laboratory Accreditation; ABMG, American Board of Medical Genetics; ABP, American Board of Pathology; ACLA, American Clinical Laboratory Association; ADASP, Association of Directors of Anatomic and Surgical Pathology; AMA, American Medical Association; AMP, Association of Molecular Pathology; AOA, American Osteopathic Association/Healthcare Facilities Accreditation Program (AOA/HFAP); API, Association of Pathology Informatics; APC, Association of Pathology Chairs; ASCP, American Society for Clinical Pathology; ASH, American Society of Hematology; ASHI, American Safety and Health Institute; DPA, Digital Pathology Association; CAP, College of American Pathologists; CMS, Centers for Medicare & Medicaid Services; CLFS, Clinical Laboratory Fee Schedule; COLA, Commission on Office Laboratory Accreditation; FDA, Food and Drug Administration; GDPR, General Data Protection Regulation; HFAP, Healthcare Facilities Accreditation Program; HIPAA, Health Insurance Potability and Accountability Act; IAP, International Academy of Pathology; IARC, International Agency for Research on Cancer; ICD-O, International Classification of Diseases for Oncology; IC3R, International Collaboration for Cancer Classification and Research; ICD-11, International Classification of Diseases 11th Revision; IFCC, International Federation of Clinical Chemistry and Laboratory Medicine; JCAH/JCAHO, Joint Commission on Accreditation of Hospitals/Joint Commission on Accreditation of Healthcare Organizations; MAC, Medicare Administrative Contractor; NYS/DH, New York State Department of Health; HCPCS, Healthcare Common Procedure Coding System; PFS, Physician Fee Schedule; PIcc, Pathology Innovation Collaborative Community; USCAP, United States and Canadian Academy of Pathology; VALID, Verifying Accurate Leading-edge IVCT Development Act of 2021; WHO, World Health Organization.

Automatic matches of the figure's words to Homo sapiens gene names (unchecked): XIAP, APC, IVD, HLA-DRB1
